A KEGG ortholog group

Pathways:
- beta-Lactam resistance (map01501)

Functional classification:
- KEGG Orthology (KO) > Brite Hierarchies > Protein families: signaling and cellular processes > Antimicrobial resistance genes
- Enzymes > 3. Hydrolases > 3.5  Acting on carbon-nitrogen bonds, other than peptide bonds > 3.5.2  In cyclic amides > 3.5.2.6  beta-lactamase
- Antimicrobial resistance genes > Gene variants > beta-Lactamase genes > Class D [MT]
- Antimicrobial resistance: KEGG signatures [br01600.html] > Signature KOs for antimicrobial resistance

The ortholog described above: beta-lactamase class D OXA-50
KEGG ortholog K18973
Symbol: blaOXA-50
EC: 3.5.2.6

Genes in model organisms:
- Pseudomonas aeruginosa PAO1: PA5514

Cross-references:
- COG: COG2602
- GO: 0008800 0008658

References:
- Girlich D et al. Biochemical characterization of the naturally occurring oxacillinase OXA-50 of Pseudomonas aeruginosa. Antimicrob Agents Chemother 48:2043-8 (2004) doi:10.1128/AAC.48.6.2043-2048.2004
